Type: synthetic organic

Targets:
- fms related receptor tyrosine kinase 3 [FLT3] (inhibitor, inhibition; pIC50 6.6; human; PMID 24953177)
- Pim-1 proto-oncogene, serine/threonine kinase [PIM1] (inhibitor, inhibition; pKi 8.3; human; PMID 24953177)
- Pim-2 proto-oncogene, serine/threonine kinase [PIM2] (inhibitor, inhibition; pKi 6.6; human; PMID 24953177)
- Pim-3 proto-oncogene, serine/threonine kinase [PIM3] (inhibitor, inhibition; pKi 7.4; human; PMID 24953177)

Ligand: nuvisertib